Kinetic measurements of one enzymatic reaction
Escherichia coli: enzyme, ycjG (P51981). Source: Evolution of enzymatic activities in the enolase superfamily: functional assignment of unknown proteins in Bacillus subtilis and Escherichia coli as L-Ala-D/L-Glu epimerases (PMID 11747447).
  - forward direction; recombinant; pH 8.5, 30 °C; kcat/Km(L-Alanyl-D-glutamine) 1800 M^-1 s^-1, Km(L-Alanyl-D-glutamine) 0.0018 ± 0.0002 M, kcat 3.3 ± 0.1 s^-1

Reaction: L-Alanyl-D-glutamine <-> L-Alanyl-L-glutamine (SABIO-RK)